Published model iRS1597: pyruvate fermentation to acetate and lactate I
Organism: Arabidopsis thaliana
2 reactions and 8 genes.
The model file names no subsystems; reactions are grouped by the subsystem or pathway that their identifiers have in BiGG, VMH, KEGG or MetaCyc, so a group may be only a fragment of its pathway.

reaction | equation | compartment | EC | gene rule | PMID
pyruvate:NAD+ 2-oxidoreductase (CoA-acetylating); | NAD+ + CoA + Pyruvate => NADH + CO2 + Acetyl-CoA | mitochondrion | - | ((mtLPD1 or mtLPD2) or (LPD1 or AT4G16155)) or (EMB3003 or (AT1G54220 and AT3G13930 and LTA3)) | -
pyruvate:NAD+ 2-oxidoreductase (CoA-acetylating); | NAD+ + CoA + Pyruvate => NADH + CO2 + Acetyl-CoA | plastid | - | (LPD1 or AT4G16155) or EMB3003 | -